Candidate Homo sapiens genes, from OCR of the figure and alias matching: PTK2, PTPN11, RHOA, MAPK3, MAPK1, AKT1, AKT2, AKT3, TSC2, ROCK1, ROCK2, MTOR, RPTOR

Caption: (Left panel) In unstretched myocytes, Shp2 associates with and dephosphorylates FAK, inhibiting FAK activity. In response to a pathologic degree of cyclic stretch (15% above initial length), Shp2 dissociates from FAK, relieving this repression. Activated phosphorylated FAK then phosphorylates and activates the tyrosine kinase Src, and the activity of FAK and Src are necessary for the phosphorylation of Akt and TSC2. Akt phosphorylation of TSC2 relieves repression of the mTORC1 pathway, promoting protein synthesis and cell growth. (Right panel) Muscle-specific genetic deletion of Shp2 results in hyperactivation of RhoA/ROCK, and impaired ERK1/2 activation and cardiac hypertrophy in response to pressure overload. ERK1/2 promotes and RhoA/ROCK inhibits cardiomyocyte hypertrophy. (Note that arrows in the figure do not necessarily indicate a direct relationship between proteins.)
Paper: Shp Shape – FAKs about hypertrophy. Kathleen A. Martin, et al. Circ Res. 2008 Oct 10;103(8):776-778. PMC2666040, F1
Pathway figure: (Left panel) In unstretched myocytes, Shp2 associates with and dephosphorylates FAK, inhibiting FAK activity
